Equation: adenosine(1067) in 23S rRNA + S-adenosyl-L-methionine = 2'-O-methyladenosine(1067) in 23S rRNA + S-adenosyl-L-homocysteine + H(+)
Left side:
- adenosine(1067) in 23S rRNA: GENERIC:10409; reactive part AMP residue (CHEBI:74411, position 1067)
- S-adenosyl-L-methionine [S-adenosyl-L-methionine zwitterion]: CHEBI:59789; formula C15H23N6O5S, charge 1; SMILES C[S+](CC[C@H]([NH3+])C(=O)[O-])C[C@H]1O[C@@H](n2cnc3c(N)ncnc32)[C@H](O)[C@@H]1O
Right side:
- 2'-O-methyladenosine(1067) in 23S rRNA: GENERIC:10410; reactive part 2'-O-methyladenosine 5'-phosphate residue (CHEBI:74477, position 1067)
- S-adenosyl-L-homocysteine [S-adenosyl-L-homocysteine zwitterion]: CHEBI:57856; formula C14H20N6O5S, charge 0; SMILES Nc1ncnc2c1ncn2[C@@H]1O[C@H](CSCC[C@H]([NH3+])C(=O)[O-])[C@@H](O)[C@H]1O
- H(+) [hydron]: CHEBI:15378; formula H, charge 1; SMILES [H+]
Reaction SMILES (left to right): *O[C@H]1[C@@H](O)[C@H](N2C=NC3=C2N=CN=C3N)O[C@@H]1COP(*)(=O)[O-].C[S+](CC[C@H]([NH3+])C(=O)[O-])C[C@H]1O[C@@H](N2C=NC3=C2N=CN=C3N)[C@H](O)[C@@H]1O>>*O[C@H]1[C@@H](OC)[C@H](N2C=NC3=C2N=CN=C3N)O[C@@H]1COP(*)(=O)[O-].NC1=NC=NC2=C1N=CN2[C@@H]1O[C@H](CSCC[C@H]([NH3+])C(=O)[O-])[C@@H](O)[C@H]1O.[H+]
Status: approved, chemically balanced.
Specific form of: a ribonucleotide in rRNA + S-adenosyl-L-methionine = a 2'-O-methylribonucleotide in rRNA + S-adenosyl-L-homocysteine + H(+) (RHEA:48628)

Enzymes curated in Swiss-Prot (3 proteins, 3 organisms):
- Streptomyces actuosus: nshR (P52391; experimental; PMID:20550164)
- Streptomyces azureus: tsnR (P18644; experimental; PMID:6806287)
- Streptomyces laurentii: tsnR (P52393; by similarity)

Literature: PMID:6806287, PMID:7925357, PMID:20550164

Enzyme classification: EC 2.1.1.230, 23S rRNA (adenosine(1067)-2'-O)-methyltransferase
Gene Ontology function: GO:0030743 23S rRNA (adenosine(1067)-2'-O-ribose)-methyltransferase activity
Cross-references: MetaCyc RXN-12464
Rhea entry RHEA:43212.
